(3S)-6-Hydroxy-3-isopropenyl-heptanoate (cpd08271) in ModelSEED biochemistry

formula C10H17O3, charge -1, mass 185.0; SMILES C=C(C)[C@@H](CCC(C)O)CC(=O)[O-]; InChIKey NQYDFAGFKCSWGI-GKAPJAKFSA-M

Synonyms: 6-Hydroxy-3-isopropenylheptanoate

KEGG C11417

Formed in:
- (4S,7R)-4-Isopropenyl-7-methyl-2-oxo-oxepanone => (3S)-6-Hydroxy-3-isopropenyl-heptanoate (rxn04258)
- H2O + (4S,7R)-4-Isopropenyl-7-methyl-2-oxo-oxepanone => H+ + (3S)-6-Hydroxy-3-isopropenyl-heptanoate (rxn14136, EC 3.1.1.83)
Consumed in:
- (3S)-6-Hydroxy-3-isopropenyl-heptanoate => 2 H+ + (3S)-3-Isopropenyl-6-oxoheptanoate (rxn04261)